L10_leader regulon
Deinococcus geothermalis DSM 11300, RegPrecise 3

Biological process: Ribosome biogenesis
Regulator family: RF00557
Regulog: L10_leader - Deinococcus-Thermus
Regulator type: RNA regulatory element
Size: 2 genes in 1 operons
Method: comparative genomics reconstruction; positions are relative to the first gene's start codon

Regulated operons:
Operon rplJ-rplL
  Element: CACCTTTCCAATTTC... at -118 (score 22.2)
  rplJ (Dgeo_0640): LSU ribosomal protein L10p (P0)
  rplL (Dgeo_0639): LSU ribosomal protein L7/L12 (P1/P2)
